Ortholog: alkenylglycerophosphocholine hydrolase
KEGG ortholog K18575
Symbol: TMEM86
EC: 3.3.2.2

## Reactions catalysed
  1-(1-Alkenyl)-sn-glycero-3-phosphocholine + H2O <=> Aldehyde + sn-Glycero-3-phosphocholine (R02745)
  1-(1-Alkenyl)-sn-glycero-3-phosphoethanolamine + H2O <=> Aldehyde + sn-Glycero-3-phosphoethanolamine (R03415)

## Pathways
  Ether lipid metabolism (map00565)
  Metabolic pathways (map01100)

## Functional classification
  Enzymes > 3. Hydrolases > 3.3  Acting on ether bonds > 3.3.2  Ether hydrolases > 3.3.2.2  lysoplasmalogenase

## Genes in model organisms
  Homo sapiens (human): TMEM86A, TMEM86B
  Mus musculus (house mouse): Tmem86a, Tmem86b
  Drosophila melanogaster (fruit fly): CG7582
  Rattus norvegicus (rat): Tmem86a, Tmem86b
  Danio rerio (zebrafish): tmem86a, tmem86b

## Cross-references
  GO: 0047408

## References
  Wu LC et al. Purification, identification, and cloning of lysoplasmalogenase, the enzyme that catalyzes hydrolysis of the vinyl ether bond of lysoplasmalogen. J Biol Chem 286:24916-30 (2011) doi:10.1074/jbc.M111.247163
  van Wouw SAE et al. Sterol-regulated transmembrane protein TMEM86a couples LXR signaling to regulation of lysoplasmalogens in macrophages. J Lipid Res 64:100325 (2023) doi:10.1016/j.jlr.2022.100325
